Protein: TXK (TXK tyrosine kinase)
Species: Homo sapiens
Database: PhosphoSitePlus regulatory sites
Protein type: EC 2.7.10.2; KINASE; Kinase, protein; Protein kinase, TK; Protein kinase, tyrosine (non-receptor)
UniProt: P42681

Modified sites with a known effect (1):
- Y91 phosphorylation: KIQVKALyDFLPREP | domain SH3_1 | process: transcription, altered | PMID 12081135
